MNXR157172: Exchange of TrpGlyAsp

Reaction: Tryptophanyl-Glycyl-Aspartate (MNXM744933) [side 1] = Tryptophanyl-Glycyl-Aspartate (MNXM744933) [side 2]
Mass and charge balanced. Transport between compartments.
Compounds:
- Tryptophanyl-Glycyl-Aspartate (MNXM744933; biggM:trpglyasp), C17H19N4O6, charge -1, SMILES N[C@H](CC1=CNC2=C1C=CC=C2)C(=O)NCC(=O)N[C@H](CC(=O)[O-])C(=O)O

The same reaction in each source database:
- BiGG EX_trpglyasp_e (Exchange of TrpGlyAsp): Tryptophanyl-Glycyl-Aspartate [model boundary] = Tryptophanyl-Glycyl-Aspartate [extracellular]
